Resolvin E1 Promotes Bone Preservation Under Inflammatory Conditions
PMC6005849

Possible Homo sapiens genes, matched automatically to the figure's text: GRB2, TH, IFNG, CYLD, TNF, FHL2, RAC1, CTSK, SYK, 100187907, MITF, RAE1
